PTEN signalling in other major oncogenic pathways
Recent advances in PTEN signalling axes in cancer. Jonathan Tak-Sum Chow, et al. Fac Rev. 2020;9:31. PMC7886076, F4

All of the major oncogenic pathways here signal through PTEN to affect the PI3K pathway. CBP, CREB-binding protein; MAPK, mitogen-activated protein kinase; miR-29, microRNA 29; NICD, Notch1 intracellular domain; PI3K, phosphoinositide 3-kinase; PTEN, phosphatase and tensin homologue deleted on chromosome 10; YAP, Yes-associated protein.

Possible Homo sapiens genes, matched automatically to the figure's text: CTNNB1, PTEN, PLAC1, FURIN
